2-aminobenzenesulfonate 2,3-dioxygenase
Rhea reaction RHEA:23468

Enzyme classification: EC 1.14.12.14, 2-aminobenzenesulfonate 2,3-dioxygenase
Equation: 2-aminobenzenesulfonate + NADH + O2 + 2 H(+) = 2,3-dihydroxybenzenesulfonate + NH4(+) + NAD(+)
Left side:
- 2-aminobenzenesulfonate: CHEBI:15942; formula C6H6NO3S, charge -1; SMILES Nc1ccccc1S(=O)(=O)[O-]
- NADH [NADH(2−)]: CHEBI:57945; formula C21H27N7O14P2, charge -2; SMILES NC(=O)C1=CN([C@@H]2O[C@H](COP(=O)([O-])OP(=O)([O-])OC[C@H]3O[C@@H](n4cnc5c(N)ncnc54)[C@H](O)[C@@H]3O)[C@@H](O)[C@H]2O)C=CC1
- O2 [dioxygen]: CHEBI:15379; formula O2, charge 0; SMILES O=O
- 2 x H(+) [hydron]: CHEBI:15378; formula H, charge 1; SMILES [H+]
Right side:
- 2,3-dihydroxybenzenesulfonate: CHEBI:33565; formula C6H5O5S, charge -1; SMILES O=S(=O)([O-])c1cccc(O)c1O
- NH4(+) [ammonium]: CHEBI:28938; formula H4N, charge 1; SMILES [NH4+]
- NAD(+) [NAD(1−)]: CHEBI:57540; formula C21H26N7O14P2, charge -1; SMILES NC(=O)c1ccc[n+]([C@@H]2O[C@H](COP(=O)([O-])OP(=O)([O-])OC[C@H]3O[C@@H](n4cnc5c(N)ncnc54)[C@H](O)[C@@H]3O)[C@@H](O)[C@H]2O)c1
Reaction SMILES (left to right): NC1=C(S(=O)(=O)[O-])C=CC=C1.NC(=O)C1=CN([C@@H]2O[C@H](COP(=O)([O-])OP(=O)([O-])OC[C@H]3O[C@@H](N4C=NC5=C4N=CN=C5N)[C@H](O)[C@@H]3O)[C@@H](O)[C@H]2O)C=CC1.O=O.[H+].[H+]>>O=S(=O)([O-])C1=C(O)C(O)=CC=C1.[H][N+]([H])([H])[H].NC(=O)C1=CC=C[N+]([C@@H]2O[C@H](COP(=O)([O-])OP(=O)([O-])OC[C@H]3O[C@@H](N4C=NC5=C4N=CN=C5N)[C@H](O)[C@@H]3O)[C@@H](O)[C@H]2O)=C1
Status: approved, chemically balanced.
Gene Ontology function: GO:0018627 2-aminobenzenesulfonate 2,3-dioxygenase activity
Cross-references: MetaCyc 2ASDOSALCAL-RXN; KEGG R05156

Enzymes curated in Swiss-Prot (2 proteins, 1 organisms):
- Alcaligenes sp: absAb, 2-aminobenzenesulfonate 2,3-dioxygenase subunit beta (Q9RBG4; experimental; PMID:10589735); absAa, 2-aminobenzenesulfonate 2,3-dioxygenase subunit alpha (Q9RBG5; experimental; PMID:10589735)

Literature: PMID:8002948, PMID:8075807
